TRAT1 (Homo sapiens): relations recorded in Comparative Toxicogenomics Database
Pathway Commons computed the links between genes from records about chemicals. Many just mean that two genes share a chemical or a treatment in the cited papers.

TRAT1 is affected by 2-palmitoylglycerol [PMID 37199045]; CGP 52608 [PMID 28238834]; Delta(9)-tetrahydrocannabinol [PMID 32103029]; asbestos [PMID 17297452]; bisphenol A [PMID 31601247]; fulvestrant [PMID 31601247]; nickel atom [PMID 25583101].
TRAT1 is in a complex with RORA.